Regulated operon: epr
Organism: Bacillus subtilis 168
Source: DBTBS 4.1

Genes
Genes Synonyms Direction Genome position Function COG ID
epr ipa-15r + 3939869..3941806 COG1404O

Operon evidence: Genome analysis
Reference: Sloma A, et al. (1988), Crutz AM & Steinmetz M (1992)

Promoters

Binding factor Regulation Location Absolute position Binding seq.(cis-element) Experimental evidence
Hpr Negative -332:-304 3939509..3939537 AGACAGACCCGATAATAATCAGCGGCATG Kodgire P, et al. (2006): DP RG GS DB SDM
SigD Promoter -43:+8 3939798..3939848 CCTTCTTACTATTAATCTCTCTTTTTTTCTCCGATATATATATCAAACATC Dixit M, et al. (2002): PE
SinR Negative -407:-375 3939434..3939466 CGGCCCACTCGTTCCCAAACACACTCGCCATGA Kodgire P, et al. (2006): DP RG GS DB SDM

Terminator

Terminator sequence Absolute position Position from stop codon Free energy [kcal/mol] Downstream of
AAAAACCTTTAAGATTTGCATTCCAAGTCTTAAAGGTTTTTTTCATTCTAA
     >>>>>>>>>>>>>     <<<<<<<<<<<<<
3941814..3941844
8..38
-16.6
epr
